Meta pathway lipodystrophy, dyslipidemia and hyperlipidemia
Homo sapiens pathway, WikiPathways WP5105
Classified as: familial hypercholesterolemia; congenital generalized lipodystrophy type 4; familial partial lipodystrophy type 6; hyperlipoproteinemia type V; Tangier disease; familial partial lipodystrophy type 3; familial partial lipodystrophy type 4; familial hyperlipidemia; congenital generalized lipodystrophy type 1; lipodystrophy; familial combined hyperlipidemia; abetalipoproteinemia; hyperlipoproteinemia type III; familial partial lipodystrophy type 1; familial partial lipodystrophy type 5; congenital generalized lipodystrophy type 2; disease pathway; Norum disease; hyperlipoproteinemia type IV; familial partial lipodystrophy type 2; hypolipoproteinemia; lipid metabolism disorder; acquired generalized lipodystrophy; congenital generalized lipodystrophy type 3; familial chylomicronemia syndrome

Dyslipidemia is a change (either increase or decrease) of adipose levels within the blood. When there is a significant increase of this, the term hyperlipidemia is used. With a significant decrease, we talk about hypolipoproteinemia. Both hyperlipidemia and hypolipoproteinemia can be classified as either acquired or familial. 
Familial hyperlipidemia can be classified in five types according to the Fredrickson classification.For this classification see Quispe et al. 2019.

Lipodystrophy is a change (either increase or decrease) of adipose levels within the lipid tissue deposits. Lipodystrophy is classified based on wether the disease is acquired or congenital, but also wether it is geralized (through the entire body) or partial (in specific parts of the body). This classification was based on the following information by Akinci et al..

How the pathway is wired (the order is not curated; it follows the arrows of the diagram):
1. Adipose levels leads to Within blood
2. Adipose levels leads to Within adipocytes
3. Within blood leads to Dyslipidemia
4. Dyslipidemia leads to Increased levels
5. Dyslipidemia leads to Decreased levels
6. Increased levels leads to Hyperlipidemia
7. Hyperlipidemia leads to Familial / congenital
8. Hyperlipidemia leads to Acquired
9. Familial / congenital leads to [Type I]
10. Familial / congenital leads to [Type II]
11. Familial / congenital leads to [Type III]
12. Familial / congenital leads to [Type IV]
13. Familial / congenital leads to [Type V]
14. [Type I] leads to Familial hyperchylomicronemia
15. [Type I] leads to Familial apoprotein CII deficiency
16. [Type I] leads to Familial chylomicronemia due to LPL inhibition
17. [Type I] leads to Familial lipase maturation factor 1 deficiency
18. [Type I] leads to Familial GPIHBP1 deficiency
19. [Type II] leads to Familial hypercholesterolemia
20. [Type II] leads to Familial combined hyperlipidemia
21. [Type III] leads to Familial dysbetalipoproteinemia
22. [Type IV] leads to Familial hypertriglyceridemia
23. [Type V] leads to Mixed hyperlipidemia
24. Acquired leads to Caused by
25. Caused by leads to Diabetes mellitus
26. Caused by leads to Drugs
27. Caused by leads to Hypothyroidism
28. Caused by leads to Kidney failure
29. Caused by leads to Nephrotic syndrome
30. Caused by leads to Alcohol
31. Caused by leads to Endocrine/metabolic disorders
32. Decreased levels leads to Hypolipoproteinemia
33. Hypolipoproteinemia leads to Familial / congenital
34. Hypolipoproteinemia leads to Acquired
35. Familial / congenital leads to Familial combined hypolipidemia
36. Familial / congenital leads to Familial hypobetalipoproteinemia
37. Familial / congenital leads to Abetalipoproteinemia
38. Familial / congenital leads to Norum disease
39. Familial / congenital leads to Tangier disease
40. Familial hypobetalipoproteinemia leads to Familial hypobetalipoproteinemia type 1
41. Familial hypobetalipoproteinemia leads to Familial hypobetalipoproteinemia type 2
42. Caused by leads to Malnutrition
43. Caused by leads to Malabsorption
44. Caused by leads to Chronic infections
45. Caused by leads to Cancer
46. Caused by leads to Hyperthyroidism
47. Within adipocytes leads to Lipodystrophy
48. Lipodystrophy leads to Familial / congenital
49. Lipodystrophy leads to Acquired
50. Familial / congenital leads to [Congenital generalized lipodystrophy (CGL)]
51. Familial / congenital leads to [Familial partial lipodystrophy (FPLD)]
52. Familial / congenital leads to [Progeria associated lipodystrophy]
53. [Congenital generalized lipodystrophy (CGL)] leads to CGL1
54. [Congenital generalized lipodystrophy (CGL)] leads to CGL2
55. [Congenital generalized lipodystrophy (CGL)] leads to CGL3
56. [Congenital generalized lipodystrophy (CGL)] leads to CGL4
57. [Familial partial lipodystrophy (FPLD)] leads to FPLD1
58. [Familial partial lipodystrophy (FPLD)] leads to FPLD2
59. [Familial partial lipodystrophy (FPLD)] leads to FPLD3
60. [Familial partial lipodystrophy (FPLD)] leads to FPLD4
61. [Familial partial lipodystrophy (FPLD)] leads to FPLD5
62. [Familial partial lipodystrophy (FPLD)] leads to FPLD6
63. Acquired leads to Acquired generalized lipodystrophy
64. Acquired leads to [Acquired partial lipodystrophy]
65. Acquired leads to Autoinflammatory lipodystrophy
66. Acquired leads to HIV-associated lipodystrophy

Linked pathways: Progeria associated lipodystrophy; Congenital generalized lipodystrophy (CGL); Type IV; Familial partial lipodystrophy (FPLD); Type I; Type III; Acquired partial lipodystrophy; Type II; Type V
References:
- Garg A (2011) Clinical review#: Lipodystrophies: genetic and acquired body fat disorders. J Clin Endocrinol Metab. PMID 21865368
- Quispe R et al. (2019) Characterization of lipoprotein profiles in patients with hypertriglyceridemic Fredrickson-Levy and Lees dyslipidemia phenotypes: the Very Large Database of Lipids Studies 6 and 7. Arch Med Sci. PMID 31572464
- Chait A et al. (1990) Acquired hyperlipidemia (secondary dyslipoproteinemias). Endocrinol Metab Clin North Am. PMID 2192873
- Davidson, MH et al. (2019) Hypolipidemia MSD MANUAL Professional Version, https://www.msdmanuals.com/professional/endocrine-and-metabolic-disorders/lipid-disorders/hypolipidemia.
- Berglund L et al. (2012) Evaluation and treatment of hypertriglyceridemia: an Endocrine Society clinical practice guideline. J Clin Endocrinol Metab. PMID 22962670
- Welty FK (2014) Hypobetalipoproteinemia and abetalipoproteinemia. Curr Opin Lipidol. PMID 24751931
- Geller AS et al. (2018) Genetic and secondary causes of severe HDL deficiency and cardiovascular disease. J Lipid Res. PMID 30333156
- Akinci B et al. (2000) Lipodystrophy Syndromes: Presentation and Treatment . PMID 29989768